A drug group

[Class]
- Transporter inhibitor

Name of this drug group: SLC47A2 inhibitor
KEGG drug group DG03110

[Members]
- Tazemetostat
- D11444  Tazemetostat (USAN/INN)
- D11485  Tazemetostat hydrobromide (JAN/USAN)  <JP/US>
- D11920  Pimitespib (JAN)  <JP>
